Regulated entity: KHSRP
Type: protein
Organism: Homo sapiens
Identifier: Q92945
Protein name: Far upstream element-binding protein 2

Curated causal relations that act on it:
1. PTBP2 (Polypyrimidine tract-binding protein 2) up-regulates the activity of KHSRP by binding.
  Evidence (PMID 11003644; Homo sapiens, HeLa cell): Splicing of the c-src N1 exon in neuronal cells depends in part on an intronic cluster of RNA regulatory elements called the downstream control sequence (DCS).  nPTB binds more stably to the DCS RNA than PTB does but is a weaker repressor of splicing in vitro. nPTB also greatly enhances the binding of two other proteins, hnRNP H and KSRP, to the DCS RNA.
2. ATM (Serine-protein kinase ATM) up-regulates KHSRP by phosphorylation at Ser670 (GPGAPPGsQPDYSAA), Ser274 (MILIQDGsQNTNVDK).
  Evidence (PMID 21329876; Homo sapiens): The atm kinase directly binds to and phosphorylates ksrp, leading to enhanced interaction between ksrp and pri-mirnas and increased ksrp activity in mirna processing
3. 14-3-3 (protein family: YWHAQ, YWHAB, SFN, YWHAG, YWHAE, YWHAZ, YWHAH) down-regulates KHSRP by binding.
  Evidence (PMID 17177604; Homo sapiens): Akt phosphorylates ksrp at a unique serine residue, creating a functional binding site for the molecular chaperone 14-3-3. As a consequence, akt activation impairs ksrp ability to interact with the exoribonucleolytic complex exosome and, in turn, to promote rapid mrna decay.
4. AKT (protein family: AKT1, AKT2, AKT3) down-regulates the activity of KHSRP by phosphorylation at Ser193 (GLPERSVsLTGAPES).
  Evidence (PMID 17177604; Homo sapiens): Beta-catenin transcript can be stabilized by either wnt or pi3k-akt signaling activation. Akt phosphorylates ksrp at a unique serine residue akt phosphorylates the mrna decay-promoting factor ksrp at a unique serine residue, induces its association with the multifunctional protein 14-3-3, and prevents ksrp interaction with the exoribonucleolytic complex exosome.
5. AKT1 (RAC-alpha serine/threonine-protein kinase) down-regulates the activity of KHSRP by phosphorylation at Ser193 (GLPERSVsLTGAPES).
  Evidence (PMID 17177604; Homo sapiens): Beta-catenin transcript can be stabilized by either wnt or pi3k-akt signaling activation. Akt phosphorylates ksrp at a unique serine residue akt phosphorylates the mrna decay-promoting factor ksrp at a unique serine residue, induces its association with the multifunctional protein 14-3-3, and prevents ksrp interaction with the exoribonucleolytic complex exosome.
6. AKT2 (RAC-beta serine/threonine-protein kinase) down-regulates KHSRP by phosphorylation at Ser193 (GLPERSVsLTGAPES).
  Evidence (PMID 17177604; Rattus norvegicus): AKT phosphorylates the mRNA decay-promoting factor KSRP at a unique serine residue, induces its association with the multifunctional protein 14-3-3, and prevents KSRP interaction with the exoribonucleolytic complex exosome. This impairs KSRP's ability to promote rapid mRNA decay.
7. MAPK14 (Mitogen-activated protein kinase 14) down-regulates the activity of KHSRP by phosphorylation at Thr692 (QAAYYGQtPGPGGPQ).
  Evidence (PMID 16364914; Mus musculus, C2C12 cell): KSRP, an important factor for AU-rich element (ARE)-directed mRNA decay, undergoes p38-dependent phosphorylation during muscle differentiation. KSRP phosphorylated by p38 displays compromised binding to ARE-containing transcripts and fails to promote their rapid decay, although it retains the ability to interact with the mRNA degradation machinery
8. PCSK7 (Proprotein convertase subtilisin/kexin type 7) down-regulates KHSRP by phosphorylation.
  Evidence (PMID 16364914; Homo sapiens, myoblast, muscle): Ksrp phosphorylated by p38 displays compromised binding to are-containing transcripts and fails to promote their rapid decay,although it retains the ability to interact with the mrna degradation machinery.